iEC55989_1330: Oxidative Phosphorylation
Organism: Escherichia coli 55989
49 reactions and 91 genes.

reaction | equation | compartment | EC | gene rule | PMID
ATP synthase (four protons for one ATP) (periplasm) | ADP [cytosol] + 4 H+ [periplasm] + Phosphate [cytosol] <=> ATP [cytosol] + H2O [cytosol] + 3 H+ [cytosol] | several | 3.6.3.14 | ((atpF [EC55989_4211] and atpE [EC55989_4212] and atpB [EC55989_4213]) and (atpC [EC55989_4206] and atpD [EC55989_4207] and atpG [EC55989_4208] and atpA [EC55989_4209] and atpH [EC55989_4210]) and atpI [EC55989_4214]) or ((atpF [EC55989_4211] and atpE [EC55989_4212] and atpB [EC55989_4213]) and (atpC [EC55989_4206] and atpD [EC55989_4207] and atpG [EC55989_4208] and atpA [EC55989_4209] and atpH [EC55989_4210])) | -
Gamma-butyrobetainyl-CoA: carnitine CoA transferase | Gamma-butyrobetainyl-CoA + L-Carnitine <=> L-Carnitinyl-CoA + Gamma-butyrobetaine | cytosol | 2.8.3.21 | caiB [EC55989_0038] | -
Carnitine-CoA racemase | L-Carnitinyl-CoA <=> D-carnitinyl-CoA | cytosol | 5.1.1 | caiD [EC55989_0036] | -
Crotonobetainyl-CoA: carnitine CoA transferase | L-Carnitine + Crotonobetainyl-CoA <=> L-Carnitinyl-CoA + Crotonobetaine | cytosol | 2.8.3.21 | caiB [EC55989_0038] | -
Carnityl-CoA dehydratse | L-Carnitinyl-CoA <=> Crotonobetainyl-CoA + H2O | cytosol | 4.2.1.149 | caiD [EC55989_0036] | -
Crotonobetaine-CoA Ligase | ATP + Coenzyme A + Crotonobetaine => ADP + Crotonobetainyl-CoA + Phosphate | cytosol | - | caiC [EC55989_0037] | -
Carnitine-CoA Ligase | ATP + Coenzyme A + L-Carnitine => ADP + L-Carnitinyl-CoA + Phosphate | cytosol | - | caiC [EC55989_0037] | -
D-Carnitine-CoA Ligase | ATP + Coenzyme A + D-Carnitine => ADP + D-carnitinyl-CoA + Phosphate | cytosol | - | caiC [EC55989_0037] | -
Cytochrome oxidase bd (ubiquinol-8: 2 protons) (periplasm) | 2 H+ [cytosol] + 0.5 O2 [cytosol] + Ubiquinol-8 [cytosol] => H2O [cytosol] + 2 H+ [periplasm] + Ubiquinone-8 [cytosol] | several | - | (appC [EC55989_1086] and appB [EC55989_1087]) or (cydA [EC55989_0718] and cydB [EC55989_0719]) | -
Cytochrome oxidase bo3 (ubiquinol-8: 4 protons) (periplasm) | 4 H+ [cytosol] + 0.5 O2 [cytosol] + Ubiquinol-8 [cytosol] => H2O [cytosol] + 4 H+ [periplasm] + Ubiquinone-8 [cytosol] | several | - | cyoD [EC55989_0443] and cyoC [EC55989_0444] and cyoB [EC55989_0445] and cyoA [EC55989_0446] | -
Glycerol-3-phosphate dehydrogenase (ubiquinone-8) | Glycerol 3-phosphate + Ubiquinone-8 => Dihydroxyacetone phosphate + Ubiquinol-8 | cytosol | - | (glpA [EC55989_2490] and glpB [EC55989_2491] and glpC [EC55989_2492]) or glpD [EC55989_3833] | -
Glucose dehydrogenase (ubiquinone-8 as acceptor) (periplasm) | D-Glucose [periplasm] + H2O [periplasm] + Ubiquinone-8 [cytosol] => D-Gluconate [periplasm] + H+ [periplasm] + Ubiquinol-8 [cytosol] | several | - | gcd [EC55989_0117] or yliI [EC55989_0882] | -
Formate dehydrogenase (quinone-8) (periplasm) | Formate [periplasm] + 2 H+ [cytosol] + Ubiquinone-8 [cytosol] => CO2 [periplasm] + H+ [periplasm] + Ubiquinol-8 [cytosol] | several | - | (fdoI [EC55989_4369] and fdoH [EC55989_4370] and fdnG [EC55989_1605]) or (fdnG [EC55989_1605] and fdnH [EC55989_1607] and fdnI [EC55989_1608]) | -
Hydrogenase (ubiquinone-8: 2 protons) (periplasm) | Hydrogen [cytosol] + 2 H+ [cytosol] + Ubiquinone-8 [cytosol] => 2 H+ [periplasm] + Ubiquinol-8 [cytosol] | several | - | (hyaA [EC55989_1080] and hyaB [EC55989_1081] and hyaC [EC55989_1082]) or (hybC [EC55989_3411] and hybB [EC55989_3412] and hybA [EC55989_3413] and hybO [EC55989_3414]) or (hycG [EC55989_2985] and hycF [EC55989_2986] and hyfG [EC55989_2772] and hycD [EC55989_2988] and hycC [EC55989_2989] and hycB [EC55989_2990]) | -
L-Lactate dehydrogenase (ubiquinone) | L-Lactate + Ubiquinone-8 => Pyruvate + Ubiquinol-8 | cytosol | 1.1.2.3 | lldD [EC55989_4072] or (ykgE [EC55989_0308] and ykgF [EC55989_0309] and ykgG [EC55989_0310]) | -
Pyruvate oxidase | H2O + Pyruvate + Ubiquinone-8 => Acetate + CO2 + Ubiquinol-8 | cytosol | - | poxB [EC55989_0916] | -
NADH dehydrogenase (ubiquinone-8 & 3 protons) (periplasm) | 4 H+ [cytosol] + Nicotinamide adenine dinucleotide - reduced [cytosol] + Ubiquinone-8 [cytosol] => 3 H+ [periplasm] + Nicotinamide adenine dinucleotide [cytosol] + Ubiquinol-8 [cytosol] | several | 1.6.5.3 | nuoN [EC55989_2520] and nuoM [EC55989_2521] and nuoL [EC55989_2522] and nuoK [EC55989_2523] and nuoJ [EC55989_2524] and nuoI [EC55989_2525] and nuoH [EC55989_2526] and nuoG [EC55989_2527] and nuoF [EC55989_2528] and nuoE [EC55989_2529] and nuoC [EC55989_2530] and nuoB [EC55989_2531] and nuoA [EC55989_2532] | -
NADH dehydrogenase (ubiquinone-8 ) | H+ + Nicotinamide adenine dinucleotide - reduced + Ubiquinone-8 => Nicotinamide adenine dinucleotide + Ubiquinol-8 | cytosol | - | ndh [EC55989_1221] | -
D-lactate dehydrogenase | D-Lactate + Ubiquinone-8 => Pyruvate + Ubiquinol-8 | cytosol | - | dld [EC55989_2383] | -
NADPH Quinone Reductase (Ubiquinone-8) | H+ + Nicotinamide adenine dinucleotide phosphate - reduced + Ubiquinone-8 => Nicotinamide adenine dinucleotide phosphate + Ubiquinol-8 | cytosol | - | mdaB [EC55989_3444] | -
NAD transhydrogenase | Nicotinamide adenine dinucleotide + Nicotinamide adenine dinucleotide phosphate - reduced => Nicotinamide adenine dinucleotide - reduced + Nicotinamide adenine dinucleotide phosphate | cytosol | 1.6.1.3, 1.6.1.2, 1.6.1.1 | sthA [EC55989_4447] or (pntB [EC55989_1767] and pntA [EC55989_1768]) | -
Nitrate reductase (Ubiquinol-8) (periplasm) | 2 H+ [cytosol] + Nitrate [cytosol] + Ubiquinol-8 [cytosol] => H2O [cytosol] + 2 H+ [periplasm] + Nitrite [cytosol] + Ubiquinone-8 [cytosol] | several | - | (narV [EC55989_1596] and narW [EC55989_1597] and narH [EC55989_1323] and narG [EC55989_1322]) or (narG [EC55989_1322] and narH [EC55989_1323] and narJ [EC55989_1324] and narI [EC55989_1325]) | -
Nitrite Reductase (NADH) | 5 H+ + 3 Nicotinamide adenine dinucleotide - reduced + Nitrite => 2 H2O + 3 Nicotinamide adenine dinucleotide + Ammonium | cytosol | 1.7.1.4, 1.7.1.15 | nirB [EC55989_3771] and nirD [EC55989_3772] | -
Polyphosphate kinase | ATP + Diphosphate <=> ADP + Inorganic triphosphate | cytosol | - | ppk [EC55989_2786] | -
Polyphosphate kinase | ATP + Phosphate <=> ADP + Diphosphate | cytosol | - | ppk [EC55989_2786] | -
Quinol monooxygenase (Ubiquinol-8) | 2 O2 + Ubiquinol-8 => 2 H+ + 2 Superoxide anion + Ubiquinone-8 | cytosol | - | ygiN [EC55989_3445] | -
Succinate dehydrogenase (irreversible) | Ubiquinone-8 + Succinate => Fumarate + Ubiquinol-8 | cytosol | - | sdhC [EC55989_0705] and sdhD [EC55989_0706] and sdhA [EC55989_0707] and sdhB [EC55989_0708] | -
NAD(P) transhydrogenase (periplasm) | 2 H+ [periplasm] + Nicotinamide adenine dinucleotide - reduced [cytosol] + Nicotinamide adenine dinucleotide phosphate [cytosol] => 2 H+ [cytosol] + Nicotinamide adenine dinucleotide [cytosol] + Nicotinamide adenine dinucleotide phosphate - reduced [cytosol] | several | 1.6.1.1 | pntB [EC55989_1767] and pntA [EC55989_1768] | -
Thioredoxin reductase (NADPH) | H+ + Nicotinamide adenine dinucleotide phosphate - reduced + Oxidized thioredoxin => Nicotinamide adenine dinucleotide phosphate + Reduced thioredoxin | cytosol | 1.8.1.9, 1.6.4.5 | (trxA [EC55989_4252] and trxB [EC55989_0933]) or (trxB [EC55989_0933] and trxC [EC55989_2872]) | -
Cytochrome oxidase bd (menaquinol-8: 2 protons) (periplasm) | 2 H+ [cytosol] + Menaquinol 8 [cytosol] + 0.5 O2 [cytosol] => H2O [cytosol] + 2 H+ [periplasm] + Menaquinone 8 [cytosol] | several | - | appC [EC55989_1086] and appB [EC55989_1087] | -
Glycerol-3-phosphate dehydrogenase (menaquinone-8) | Glycerol 3-phosphate + Menaquinone 8 => Dihydroxyacetone phosphate + Menaquinol 8 | cytosol | - | glpA [EC55989_2490] and glpB [EC55989_2491] and glpC [EC55989_2492] | -
Dimethyl sulfoxide reductase (Menaquinol 8) | Dimethyl sulfoxide + Menaquinol 8 => Dimethyl sulfide + H2O + Menaquinone 8 | cytosol | - | ynfE [EC55989_1752] and ynfF [EC55989_1753] and ynfG [EC55989_1754] and ynfH [EC55989_1755] | -
Formate Dehydrogenase (menaquinone-8) (periplasm) | Formate [periplasm] + 2 H+ [cytosol] + Menaquinone 8 [cytosol] => CO2 [periplasm] + H+ [periplasm] + Menaquinol 8 [cytosol] | several | - | (fdnG [EC55989_1605] and fdnH [EC55989_1607] and fdnI [EC55989_1608]) or (fdoI [EC55989_4369] and fdoH [EC55989_4370] and fdnG [EC55989_1605]) | -
Nitrate reductase (Menaquinol-8) (periplasm) | 2 H+ [cytosol] + Menaquinol 8 [cytosol] + Nitrate [cytosol] => H2O [cytosol] + 2 H+ [periplasm] + Menaquinone 8 [cytosol] + Nitrite [cytosol] | several | - | (narV [EC55989_1596] and narW [EC55989_1597] and narH [EC55989_1323] and narG [EC55989_1322]) or (narG [EC55989_1322] and narH [EC55989_1323] and narJ [EC55989_1324] and narI [EC55989_1325]) | -
Hydrogenase (menaquinone8: 2 protons) (periplasm) | Hydrogen [cytosol] + 2 H+ [cytosol] + Menaquinone 8 [cytosol] => 2 H+ [periplasm] + Menaquinol 8 [cytosol] | several | - | (hyaA [EC55989_1080] and hyaB [EC55989_1081] and hyaC [EC55989_1082]) or (hybC [EC55989_3411] and hybB [EC55989_3412] and hybA [EC55989_3413] and hybO [EC55989_3414]) | -
Quinol monooxygenase (menaquinol 8) | Menaquinol 8 + 2 O2 => 2 H+ + Menaquinone 8 + 2 Superoxide anion | cytosol | - | ygiN [EC55989_3445] | -
L-Lactate dehydrogenase (menaquinone) | L-Lactate + Menaquinone 8 => Menaquinol 8 + Pyruvate | cytosol | 1.1.2.3 | lldD [EC55989_4072] or (ykgE [EC55989_0308] and ykgF [EC55989_0309] and ykgG [EC55989_0310]) | -
Trimethylamine N-oxide reductase (menaquinol 8) | H+ + Menaquinol 8 + Trimethylamine N-oxide => H2O + Menaquinone 8 + Trimethylamine | cytosol | - | ynfE [EC55989_1752] and ynfF [EC55989_1753] and ynfG [EC55989_1754] and ynfH [EC55989_1755] | -
NADH dehydrogenase (menaquinone-8 & 0 protons) | H+ + Menaquinone 8 + Nicotinamide adenine dinucleotide - reduced => Menaquinol 8 + Nicotinamide adenine dinucleotide | cytosol | - | ndh [EC55989_1221] | -
Trimethylamine N-oxide reductase (menaquinol 8) (periplasm) | H+ [periplasm] + Menaquinol 8 [cytosol] + Trimethylamine N-oxide [periplasm] => H2O [periplasm] + Menaquinone 8 [cytosol] + Trimethylamine [periplasm] | several | - | torC [EC55989_1106] and torA [EC55989_1107] | -
NADH dehydrogenase (menaquinone-8 & 3 protons) (periplasm) | 4 H+ [cytosol] + Menaquinone 8 [cytosol] + Nicotinamide adenine dinucleotide - reduced [cytosol] => 3 H+ [periplasm] + Menaquinol 8 [cytosol] + Nicotinamide adenine dinucleotide [cytosol] | several | 1.6.5.3 | nuoN [EC55989_2520] and nuoM [EC55989_2521] and nuoL [EC55989_2522] and nuoK [EC55989_2523] and nuoJ [EC55989_2524] and nuoI [EC55989_2525] and nuoH [EC55989_2526] and nuoG [EC55989_2527] and nuoF [EC55989_2528] and nuoE [EC55989_2529] and nuoC [EC55989_2530] and nuoB [EC55989_2531] and nuoA [EC55989_2532] | -
Dimethyl sulfoxide reductase (Menaquinol 8) (periplasm) | Dimethyl sulfoxide [periplasm] + Menaquinol 8 [cytosol] => Dimethyl sulfide [periplasm] + H2O [periplasm] + Menaquinone 8 [cytosol] | several | - | - | -
NADPH Quinone Reductase (Menaquinone-8) | H+ + Menaquinone 8 + Nicotinamide adenine dinucleotide phosphate - reduced => Menaquinol 8 + Nicotinamide adenine dinucleotide phosphate | cytosol | - | mdaB [EC55989_3444] | -
Glycerol-3-phosphate dehydrogenase (demethylmenaquinone-8) | 2-Demethylmenaquinone 8 + Glycerol 3-phosphate => 2-Demethylmenaquinol 8 + Dihydroxyacetone phosphate | cytosol | 1.1.99.5 | glpA [EC55989_2490] and glpB [EC55989_2491] and glpC [EC55989_2492] | -
Trimethylamine N-oxide reductase (demethylmenaquinol 8) (periplasm) | 2-Demethylmenaquinol 8 [cytosol] + H+ [periplasm] + Trimethylamine N-oxide [periplasm] => 2-Demethylmenaquinone 8 [cytosol] + H2O [periplasm] + Trimethylamine [periplasm] | several | - | torC [EC55989_1106] and torA [EC55989_1107] | -
Hydrogenase (Demethylmenaquinone-8: 2 protons) (periplasm) | 2-Demethylmenaquinone 8 [cytosol] + Hydrogen [cytosol] + 2 H+ [cytosol] => 2-Demethylmenaquinol 8 [cytosol] + 2 H+ [periplasm] | several | 1.18.99.1 | (hyaA [EC55989_1080] and hyaB [EC55989_1081] and hyaC [EC55989_1082]) or (hybC [EC55989_3411] and hybB [EC55989_3412] and hybA [EC55989_3413] and hybO [EC55989_3414]) | -
NADH dehydrogenase (demethylmenaquinone-8 & 3 protons) (periplasm) | 2-Demethylmenaquinone 8 [cytosol] + 4 H+ [cytosol] + Nicotinamide adenine dinucleotide - reduced [cytosol] => 2-Demethylmenaquinol 8 [cytosol] + 3 H+ [periplasm] + Nicotinamide adenine dinucleotide [cytosol] | several | 1.6.5.3 | nuoN [EC55989_2520] and nuoM [EC55989_2521] and nuoL [EC55989_2522] and nuoK [EC55989_2523] and nuoJ [EC55989_2524] and nuoI [EC55989_2525] and nuoH [EC55989_2526] and nuoG [EC55989_2527] and nuoF [EC55989_2528] and nuoE [EC55989_2529] and nuoC [EC55989_2530] and nuoB [EC55989_2531] and nuoA [EC55989_2532] | -
NADH dehydrogenase (demethylmenaquinone-8 & 0 protons) | 2-Demethylmenaquinone 8 + H+ + Nicotinamide adenine dinucleotide - reduced => 2-Demethylmenaquinol 8 + Nicotinamide adenine dinucleotide | cytosol | - | ndh [EC55989_1221] | -
NADPH Quinone Reductase (2-Demethylmenaquinone-8) | 2-Demethylmenaquinone 8 + H+ + Nicotinamide adenine dinucleotide phosphate - reduced => 2-Demethylmenaquinol 8 + Nicotinamide adenine dinucleotide phosphate | cytosol | - | mdaB [EC55989_3444] | -

Genes: atpF, atpE, atpB, atpC, atpD, atpG, atpA, atpH, atpI, caiB, caiC, caiD, appC, appB, cydA, cydB, cyoD, cyoC, cyoB, cyoA, ynfE, ynfF, ynfG, ynfH, glpA, glpB, glpC, glpD, gcd, yliI, fdoI, fdoH, fdnG, fdnH, fdnI, hyaA, hyaB, hyaC, hybC, hybB, hybA, hybO, hycG, hycF, hyfG, hycD, hycC, hycB, lldD, ykgE, ykgF, ykgG, ndh, nuoN, nuoM, nuoL, nuoK, nuoJ, nuoI, nuoH, nuoG, nuoF, nuoE, nuoC, nuoB, nuoA, dld, mdaB, sthA, pntB, pntA, nirB, nirD, narV, narW, narH, narG, narJ, narI, poxB, ppk, ygiN, sdhC, sdhD, sdhA, sdhB, trxA, trxB, trxC, torC, torA